MNXR100620: Hexanesulfonate transport via ABC system

Reaction: 1-hexanesulfonic acid [side 1] + H(+) [side 1] + ADP [side 1] + phosphate [side 1] = 1-hexanesulfonic acid [side 2] + ATP [side 1] + H2O [side 1]
Mass and charge balanced. Transport between compartments.
Compounds:
- 1-hexanesulfonic acid (MNXM11814; chebi:231577), C6H14O3S, charge 0, SMILES CCCCCCS(=O)(=O)O
- H(+) (MNXM1; mnx:PROTON), H, charge 1, SMILES [H+]
- ADP (MNXM40333; chebi:456216), C10H12N5O10P2, charge -3, SMILES NC1=NC=NC2=C1N=CN2[C@@H]1O[C@H](COP(=O)([O-])OP(=O)([O-])[O-])[C@@H](O)[C@H]1O
- phosphate (MNXM9; chebi:43474), HO4P, charge -2, SMILES [H]OP(=O)([O-])[O-]
- ATP (MNXM3; chebi:30616), C10H12N5O13P3, charge -4, SMILES NC1=NC=NC2=C1N=CN2[C@@H]1O[C@H](COP(=O)([O-])OP(=O)([O-])OP(=O)([O-])[O-])[C@@H](O)[C@H]1O
- H2O (WATER; mnx:WATER), H2O, charge 0, SMILES [H]O[H]

The same reaction in each source database:
- BiGG HEXSabc (Hexanesulfonate transport via ABC system): ADP C10H12N5O10P2 [cytosol] + H+ [cytosol] + Phosphate [cytosol] + Hexanesulfonate C6H13O3S [cytosol] = ATP C10H12N5O13P3 [cytosol] + H2O H2O [cytosol] + Hexanesulfonate C6H13O3S [extracellular]
- ModelSEED rxn05585 (hexanesulfonate transport via ABC system; HEXSabc): H2O [inside] + ATP [inside] + hexanesulfonate [outside] = ADP [inside] + Phosphate [inside] + H+ [inside] + hexanesulfonate [inside]
